Decorin in cancer, based on the Kyoto Encyclopedia of Genes and Genomes (KEGG) database (http://www.genome.jp/kegg‐bin/show_pathway?hsa05205)
Decorin‐mediated oncosuppression – a potential future adjuvant therapy for human epithelial cancers. Annele Orvokki Sainio, et al. Br J Pharmacol. 2019 Jan;176(1):5-15. PMC6284329, Figure 3

Decorin in cancer, based on the Kyoto Encyclopedia of Genes and Genomes (KEGG) database (http://www.genome.jp/kegg‐bin/show_pathway?hsa05205). This pathway map presents representative examples of decorin interactions with various growth factors and their receptors and subsequent signalling pathways. The Figure is published with permission of the copyright holder (Kanehisa et al., ). Decorin has one GAG side chain which can be either chondroitin sulfate (CS) or dermatan sulfate (DS), and both of these possibilities are presented in the figure. Additional abbreviations used in the figure are as follows: AP4, activating enhancer binding protein 4; Casp3, caspase 3; c‐Cbl, E3 ubiquitin‐protein ligase; elF4B; eukaryotic translation initiation factor 4B; HIF 1α, hypoxia‐inducible factor 1‐α; miR‐21, micro‐RNA 21; mTOR, mechanistic target of rapamycin; Myc, Myc proto‐oncogene protein; PDCD4, programmed cell death 4; PDK‐1, pyruvate dehydrogenase kinase 1; S6, S6 kinase; THBS1, thrombospondin 1; TIMP3, tissue inhibitor of metalloproteinase 3.

Possible Homo sapiens genes, matched automatically to the figure's text: MTOR, EIF4B, PDK1, EGFR, CD63, CASP3, PDCD4, TLR2, TLR4, TNF, VEGFA, TIMP3, MMP2, MMP9
